Protriptyline
KEGG drug group DG00936

## Class
- Neuropsychiatric agent
- DG01730  Non-selective monoamine reuptake inhibitor
- DG01728  Tricyclic antidepressant

## Members
- D08447  Protriptyline (INN)
- D00484  Protriptyline hydrochloride (USP)  <US>

## Comment
- ATC code: N06AA11
